Curated chemical-gene interactions, Comparative Toxicogenomics Database
Organism: Xenopus laevis

Interactions in context:
- the compound inhibits the reaction [[6-fluorotestosterone co-treated with Norgestrel] binds to and results in increased activity of AR.L protein] (PMID 33049310)
- the compound binds to and results in increased activity of ESR1.L protein (PMID 33049310)
- the compound binds to and results in increased activity of ESR2.L protein (PMID 33049310)

Compound: pronamide (MeSH C001059)
